Gluconeogenesis in Paracidovorax citrulli (strain AAC00-1) (Acidovorax citrulli)

Class: Carbohydrate biosynthesis

Member: Fructose-1,6-bisphosphatase class 1, gene fbp (Aave_1843), UniProt A1TN89, EC 3.1.3.11
  beta-D-fructose 1,6-bisphosphate + H2O = beta-D-fructose 6-phosphate + phosphate [RHEA:11064]
  Cofactors: Mg(2+)
  Location: Cytoplasm
  Evidence for the pathway: by sequence model
Member: Triosephosphate isomerase, gene tpiA (Aave_1261), UniProt A1TLL4, EC 5.3.1.1
  D-glyceraldehyde 3-phosphate = dihydroxyacetone phosphate [RHEA:18585]
  Location: Cytoplasm
  Function: Involved in the gluconeogenesis. Catalyzes stereospecifically the conversion of dihydroxyacetone phosphate (DHAP) to D-glyceraldehyde-3-phosphate (G3P).
  Evidence for the pathway: by sequence model
